ADP-L-glycero-beta-D-manno-heptose biosynthesis in Chromobacterium violaceum (strain ATCC 12472 / DSM 30191 / JCM 1249 / CCUG 213 / NBRC 12614 / NCIMB 9131 / NCTC 9757 / MK)

Class: Nucleotide-sugar biosynthesis

Sub-pathway: ADP-L-glycero-beta-D-manno-heptose from D-glycero-beta-D-manno-heptose 7-phosphate
Step 4 of 4: ADP-L-glycero-D-manno-heptose-6-epimerase, gene hldD (CV_3038), UniProt Q7NTL6, EC 5.1.3.20
  ADP-D-glycero-beta-D-manno-heptose = ADP-L-glycero-beta-D-manno-heptose [RHEA:17577]
  Cofactors: NADP(+)
  Function: Catalyzes the interconversion between ADP-D-glycero-beta-D-manno-heptose and ADP-L-glycero-beta-D-manno-heptose via an epimerization at carbon 6 of the heptose.
  Evidence for the pathway: by sequence model
